Pathway figure: Comparative transcriptome analysis between an evolved abscisic acid-overproducing mutant Botrytis cinerea TBC-A and its ancestral strain Botrytis cinerea TBC-6
Paper: Comparative transcriptome analysis between an evolved abscisic acid-overproducing mutant Botrytis cinerea TBC-A and its ancestral strain Botrytis cinerea TBC-6. Zhongtao Ding, et al. Sci Rep. 2016;6:37487. PMC5124961, F4
Candidate Homo sapiens genes, from OCR of the figure and alias matching: MAL, SMS, SLC2A1

Caption: The red arrows indicate upregulated pathways, blue arrows indicate downregulated pathways, and black arrows indicate pathways that were not significantly regulated. The most differentially regulated pathways are indicated by thick arrows. The biochemical pathways depicted are glycolysis, pentose phosphate pathway (PPP) and β-oxidation of fatty acids. Key metabolites such as cytosol acetyl-CoA, FPP and ABA are shown in bold red font. •Represents the putative mitochondrial carnitine carrier.
